RHEA:20405: N-acetyldiaminopimelate deacetylase

Enzyme classification: EC 3.5.1.47, N-acetyldiaminopimelate deacetylase
Equation: N-acetyl-(2S,6S)-2,6-diaminopimelate + H2O = (2S,6S)-2,6-diaminopimelate + acetate
Participants:
- N-acetyl-(2S,6S)-2,6-diaminopimelate [N-acetyl-LL-2,6-diaminopimelate(1−)]: CHEBI:58767; formula C9H15N2O5, charge -1; SMILES CC(=O)N[C@@H](CCC[C@H]([NH3+])C(=O)[O-])C(=O)[O-]
- H2O [water]: CHEBI:15377; formula H2O, charge 0; SMILES O
- (2S,6S)-2,6-diaminopimelate [(2S,6S)-2,6-diaminopimelic acid dizwitterion]: CHEBI:57609; formula C7H14N2O4, charge 0; SMILES [NH3+][C@@H](CCC[C@H]([NH3+])C(=O)[O-])C(=O)[O-]
- acetate: CHEBI:30089; formula C2H3O2, charge -1; SMILES CC(=O)[O-]
Reaction SMILES (left to right): CC(=O)N[C@@H](CCC[C@H]([NH3+])C(=O)[O-])C(=O)[O-].[H]O[H]>>[NH3+][C@@H](CCC[C@H]([NH3+])C(=O)[O-])C(=O)[O-].CC(=O)[O-]
Status: approved, chemically balanced.
Gene Ontology function: GO:0050118 N-acetyldiaminopimelate deacetylase activity
Cross-references: MetaCyc N-ACETYLDIAMINOPIMELATE-DEACETYLASE-RXN; KEGG R02733
Comment: Published in: "Species of Bacillus that make a vegetative peptidoglycan containing lysine lack diaminopimelate epimerase but have diaminopimelate dehydrogenase." Bartlett, A.T.M. and White, P.J. J. Gen. Microbiol. 131 (1985) 2145–2152. "Metabolism of DD-2,6-diaminopimelic acid by a diaminopimelate-requiring mutant of Bacillus megaterium." Saleh, F. and White, P.J. J. Gen. Microbiol. 115 (1979) 95–100.

Enzymes curated in Swiss-Prot (74 proteins, 74 organisms):
- Anoxybacillus flavithermus (strain DSM 21510 / WK1): Aflv_1903, N-acetyldiaminopimelate deacetylase (B7GIC0; by sequence model)
- Bacillus anthracis: BA_4193, N-acetyldiaminopimelate deacetylase (Q81MQ3; by sequence model)
- Bacillus anthracis (strain A0248): BAA_4215, N-acetyldiaminopimelate deacetylase (C3P6Y7; by sequence model)
- Bacillus anthracis (strain CDC 684 / NRRL 3495): BAMEG_4233, N-acetyldiaminopimelate deacetylase (C3LI46; by sequence model)
- Bacillus cereus (strain 03BB102): BCA_4085, N-acetyldiaminopimelate deacetylase (C1EPZ4; by sequence model)
- Bacillus cereus (strain AH187): BCAH187_A4100, N-acetyldiaminopimelate deacetylase (B7HMV1; by sequence model)
- Bacillus cereus (strain AH820): BCAH820_3995, N-acetyldiaminopimelate deacetylase (B7JKV4; by sequence model)
- Bacillus cereus (strain ATCC 10987 / NRS 248): BCE_4029, N-acetyldiaminopimelate deacetylase (Q731Y6; by sequence model)
- Bacillus cereus (strain ATCC 14579 / DSM 31 / CCUG 7414 / JCM 2152 / NBRC 15305 / NCIMB 9373 / NCTC 2599 / NRRL B-3711): BC_3980, N-acetyldiaminopimelate deacetylase (Q819J6; by sequence model)
- Bacillus cereus (strain B4264): BCB4264_A4083, N-acetyldiaminopimelate deacetylase (B7H6W7; by sequence model)
- Bacillus cereus (strain G9842): BCG9842_B1157, N-acetyldiaminopimelate deacetylase (B7IVL7; by sequence model)
- Bacillus cereus (strain Q1): BCQ_3769, N-acetyldiaminopimelate deacetylase (B9IW60; by sequence model)
- Bacillus cereus (strain ZK / E33L): BCE33L3738, N-acetyldiaminopimelate deacetylase (Q635U8; by sequence model)
- Bacillus cytotoxicus (strain DSM 22905 / CIP 110041 / 391-98 / NVH 391-98): Bcer98_2682, N-acetyldiaminopimelate deacetylase (A7GS08; by sequence model)
- Bacillus licheniformis (strain ATCC 14580 / DSM 13 / JCM 2505 / CCUG 7422 / NBRC 12200 / NCIMB 9375 / NCTC 10341 / NRRL NRS-1264 / Gibson 46): BLi01633, N-acetyldiaminopimelate deacetylase (Q65K84; by sequence model)
- Bacillus mycoides (strain KBAB4) (Bacillus weihenstephanensis): BcerKBAB4_3807, N-acetyldiaminopimelate deacetylase (A9VUE2; by sequence model)
- Bacillus pumilus (strain SAFR-032): BPUM_1316, N-acetyldiaminopimelate deacetylase (A8FCN2; by sequence model)
- Bacillus subtilis (strain 168): ykuR, N-acetyldiaminopimelate deacetylase (O34916; by sequence model)
- Bacillus thuringiensis (strain Al Hakam): BALH_3602, N-acetyldiaminopimelate deacetylase (A0RHZ2; by sequence model)
- Bacillus thuringiensis subsp. konkukian (strain 97-27): BT9727_3722, N-acetyldiaminopimelate deacetylase (Q6HEI5; by sequence model)
- Bacillus velezensis (strain DSM 23117 / BGSC 10A6 / LMG 26770 / FZB42) (Bacillus amyloliquefaciens subsp. plantarum): RBAM_013960, N-acetyldiaminopimelate deacetylase (A7Z433; by sequence model)
- Brevibacillus brevis (strain 47 / JCM 6285 / NBRC 100599): BBR47_39090, N-acetyldiaminopimelate deacetylase (C0ZGH7; by sequence model)
- Enterococcus faecalis (strain ATCC 700802 / V583): EF_1134, N-acetyldiaminopimelate deacetylase (Q836H7; by sequence model)
- Exiguobacterium artemiae (strain DSM 17290 / CCUG 55495 / CIP 109462 / JCM 13490 / 255-15) (Exiguobacterium sibiricum): Exig_2019, N-acetyldiaminopimelate deacetylase (B1YJ90; by sequence model)
- Geobacillus kaustophilus (strain HTA426): GK1050, N-acetyldiaminopimelate deacetylase (Q5L145; by sequence model)
- Geobacillus sp. (strain WCH70): GWCH70_0945, N-acetyldiaminopimelate deacetylase (C5D827; by sequence model)
- Geobacillus thermodenitrificans (strain NG80-2): GTNG_0912, N-acetyldiaminopimelate deacetylase (A4ILT6; by sequence model)
- Halalkalibacterium halodurans (strain ATCC BAA-125 / DSM 18197 / FERM 7344 / JCM 9153 / C-125) (Bacillus halodurans): BH2668, N-acetyldiaminopimelate deacetylase (Q9K9H9; by sequence model)
- Lacticaseibacillus casei (strain BL23) (Lactobacillus casei): LCABL_00980, N-acetyldiaminopimelate deacetylase (B3W7E6; by sequence model)
- Lacticaseibacillus paracasei (strain ATCC 334 / BCRC 17002 / CCUG 31169 / CIP 107868 / KCTC 3260 / NRRL B-441) (Lactobacillus paracasei): LSEI_0096, N-acetyldiaminopimelate deacetylase (Q03CW2; by sequence model)
- Lactiplantibacillus plantarum (strain ATCC BAA-793 / NCIMB 8826 / WCFS1) (Lactobacillus plantarum): lp_2263, N-acetyldiaminopimelate deacetylase (Q88V24; by sequence model)
- Lactobacillus acidophilus (strain ATCC 700396 / NCK56 / N2 / NCFM): LBA0853, N-acetyldiaminopimelate deacetylase (Q5FKR0; by sequence model)
- Lactobacillus helveticus (strain DPC 4571): lhv_0907, N-acetyldiaminopimelate deacetylase (A8YUT2; by sequence model)
- Lactococcus lactis subsp. cremoris (strain MG1363): llmg_0292, N-acetyldiaminopimelate deacetylase (A2RI06; by sequence model)
- Lactococcus lactis subsp. cremoris (strain SK11): LACR_0294, N-acetyldiaminopimelate deacetylase (Q032G8; by sequence model)
- Lactococcus lactis subsp. lactis (strain IL1403) (Streptococcus lactis): yciA, N-acetyldiaminopimelate deacetylase (Q9CIS4; by sequence model)
- Leuconostoc citreum (strain KM20): LCK_01154, N-acetyldiaminopimelate deacetylase (B1MZM9; by sequence model)
- Leuconostoc mesenteroides subsp. mesenteroides (strain ATCC 8293 / DSM 20343 / BCRC 11652 / CCM 1803 / JCM 6124 / NCDO 523 / NBRC 100496 / NCIMB 8023 / NCTC 12954 / NRRL B-1118 / 37Y): LEUM_0669, N-acetyldiaminopimelate deacetylase (Q03YE3; by sequence model)
- Ligilactobacillus salivarius (strain UCC118) (Lactobacillus salivarius): LSL_0469, N-acetyldiaminopimelate deacetylase (Q1WUQ7; by sequence model)
- Limosilactobacillus fermentum (strain NBRC 3956 / LMG 18251) (Lactobacillus fermentum): LAF_0856, N-acetyldiaminopimelate deacetylase (B2GC10; by sequence model)
- Limosilactobacillus reuteri (strain DSM 20016) (Lactobacillus reuteri): Lreu_0614, N-acetyldiaminopimelate deacetylase (A5VJ57; by sequence model)
- Limosilactobacillus reuteri subsp. reuteri (strain JCM 1112) (Lactobacillus reuteri): LAR_0594, N-acetyldiaminopimelate deacetylase (B2G6M8; by sequence model)
- Listeria innocua serovar 6a (strain ATCC BAA-680 / CLIP 11262): lin1011, N-acetyldiaminopimelate deacetylase (Q92D10; by sequence model)
- Listeria ivanovii: N-acetyldiaminopimelate deacetylase (Q6LAN3; by sequence model)
- Listeria monocytogenes serotype 4a (strain HCC23): LMHCC_1609, N-acetyldiaminopimelate deacetylase (B8DEC3; by sequence model)
- Listeria monocytogenes serotype 4b (strain CLIP80459): Lm4b_01032, N-acetyldiaminopimelate deacetylase (C1L1T3; by sequence model)
- Listeria monocytogenes serotype 4b (strain F2365): LMOf2365_1033, N-acetyldiaminopimelate deacetylase (Q721F4; by sequence model)
- Listeria monocytogenes serovar 1/2a (strain ATCC BAA-679 / EGD-e): lmo1012, N-acetyldiaminopimelate deacetylase (Q8Y8A0; by sequence model)
- Listeria welshimeri serovar 6b (strain ATCC 35897 / DSM 20650 / CCUG 15529 / CIP 8149 / NCTC 11857 / SLCC 5334 / V8): lwe0996, N-acetyldiaminopimelate deacetylase (A0AHD2; by sequence model)
- Oceanobacillus iheyensis (strain DSM 14371 / CIP 107618 / JCM 11309 / KCTC 3954 / HTE831): OB1403, N-acetyldiaminopimelate deacetylase (Q8ERA3; by sequence model)
- Oenococcus oeni (strain ATCC BAA-331 / PSU-1): OEOE_0773, N-acetyldiaminopimelate deacetylase (Q04FS2; by sequence model)
- Pediococcus pentosaceus (strain ATCC 25745 / CCUG 21536 / LMG 10740 / 183-1w): PEPE_0134, N-acetyldiaminopimelate deacetylase (Q03HT1; by sequence model)
- Priestia megaterium (strain ATCC 12872 / QMB1551) (Bacillus megaterium): BMQ_1331, N-acetyldiaminopimelate deacetylase (D5E0A1; curator inference; PMID:4962540)
- Shouchella clausii (strain KSM-K16) (Alkalihalobacillus clausii): ABC2431, N-acetyldiaminopimelate deacetylase (Q5WF94; by sequence model)
- Streptococcus gordonii (strain Challis / ATCC 35105 / BCRC 15272 / CH1 / DL1 / V288): SGO_0159, N-acetyldiaminopimelate deacetylase (A8AUM0; by sequence model)
- Streptococcus mutans serotype c (strain ATCC 700610 / UA159): SMU_318, N-acetyldiaminopimelate deacetylase (Q8DVY6; by sequence model)
- Streptococcus pneumoniae (strain 70585): SP70585_2202, N-acetyldiaminopimelate deacetylase (C1CAS3; by sequence model)
- Streptococcus pneumoniae (strain ATCC 700669 / Spain 23F-1): SPN23F21200, N-acetyldiaminopimelate deacetylase (B8ZPL8; by sequence model)
- Streptococcus pneumoniae (strain ATCC BAA-255 / R6): spr1906, N-acetyldiaminopimelate deacetylase (Q8DN55; by sequence model)
- Streptococcus pneumoniae (strain CGSP14): SPCG_2061, N-acetyldiaminopimelate deacetylase (B2IN14; by sequence model)
- Streptococcus pneumoniae (strain Hungary19A-6): SPH_2284, N-acetyldiaminopimelate deacetylase (B1I9G2; by sequence model)
- Streptococcus pneumoniae (strain JJA): SPJ_2116, N-acetyldiaminopimelate deacetylase (C1CH24; by sequence model)
- Streptococcus pneumoniae (strain P1031): SPP_2151, N-acetyldiaminopimelate deacetylase (C1CN42; by sequence model)
- Streptococcus pneumoniae (strain Taiwan19F-14): SPT_2105, N-acetyldiaminopimelate deacetylase (C1CTZ9; by sequence model)
- Streptococcus pneumoniae serotype 19F (strain G54): SPG_2033, N-acetyldiaminopimelate deacetylase (B5E3A3; by sequence model)
- Streptococcus pneumoniae serotype 2 (strain D39 / NCTC 7466): SPD_1922, N-acetyldiaminopimelate deacetylase (Q04I78; by sequence model)
- Streptococcus pneumoniae serotype 4 (strain ATCC BAA-334 / TIGR4): SP_2096, N-acetyldiaminopimelate deacetylase (Q97NE7; by sequence model)
- Streptococcus sanguinis (strain SK36): SSA_2173, N-acetyldiaminopimelate deacetylase (A3CQT4; by sequence model)
- Streptococcus suis (strain 05ZYH33): SSU05_2044, N-acetyldiaminopimelate deacetylase (A4VY21; by sequence model)
- Streptococcus suis (strain 98HAH33): SSU98_2045, N-acetyldiaminopimelate deacetylase (A4W4B4; by sequence model)
- Streptococcus thermophilus (strain ATCC BAA-250 / LMG 18311): stu1838, N-acetyldiaminopimelate deacetylase (Q5M2I5; by sequence model)
- Streptococcus thermophilus (strain ATCC BAA-491 / LMD-9): STER_1813, N-acetyldiaminopimelate deacetylase (Q03IN1; by sequence model)
- Streptococcus thermophilus (strain CNRZ 1066): str1838, N-acetyldiaminopimelate deacetylase (Q5LXY3; by sequence model)
- Streptococcus uberis (strain ATCC BAA-854 / 0140J): SUB1698, N-acetyldiaminopimelate deacetylase (B9DVY6; by sequence model)

Literature: PMID:4962540
